Organism: Homo sapiens

Regulation collected from pathway and interaction resources:
MYC (Myc proto-oncogene protein) inhibits [this gene product] [SPIKE; PMID 17093053]

Intercellular roles and location: intracellular, transmembrane

Target: TMEM167B
Identifier: Q9NRX6
Protein name: Protein kish-B